Pathway figure: Regulated in DNA Damage and Development 1 (REDD1) promotes cell survival during serum deprivation by sustaining repression of signaling through the mechanistic target of rapamycin in complex 1 (mTORC1)
Paper: Regulated in DNA Damage and Development 1 (REDD1) promotes cell survival during serum deprivation by sustaining repression of signaling through the mechanistic target of rapamycin in complex 1 (mTORC1). Michael D. Dennis, et al. Cell Signal. ;25(12):10.1016/j.cellsig.2013.08.038. PMC3867791, Figure 6
Possible Homo sapiens genes, matched automatically to the figure's text: EIF2A, ATF4, TSC2, TSC1, ULK1

Caption: Working model for serum deprivation induced mTORC1 inhibition. Serum deprivation leads to activation of PKR-like ER-localized kinase (PERK), which phosphorylates the eIF2α subunit to promote expression of activating transcription factor 4 (ATF4), and elevated REDD1 mRNA transcription. REDD1-mediated inhibition of mTORC1 during prolonged serum deprivation facilitates relief of a negative feedback pathway to promote activation of Akt in a manner that promotes cell survival.
